Bacterial Pili exploit integrin machinery to promote immune activation and efficient blood-brain barrier penetration
Bacterial Pili exploit integrin machinery to promote immune activation and efficient blood-brain barrier penetration. Anirban Banerjee, et al. Nat Commun. 2011 Sep 6;2:462. PMC3195231, F8

(1) PilA binds the extracellular matrix component collagen, which then engages α2β1 integrins on brain endothelium. (2) This leads to FAK activation and subsequent intracellular signalling. (3) Signalling pathway involving PI3K results in actin rearrangement and bacterial uptake. (4) A parallel signalling pathway involving MEK1/2 and Erk1/2 activation leads to IL-8 secretion. (5) This further results in functional neutrophil chemotaxis and activation. (6) Increased neutrophilic infiltrate damages the BBB resulting in increased BBB permeability, which likely facilitates further bacterial passage from the blood stream to the CNS.

Possible Homo sapiens genes, matched automatically to the figure's text: PIK3R3, MAP2K2, PTK2B, MAPK1, PTK2, PIK3CG, MAP2K1, MAPK3, PIK3CD, PIK3CA, PIK3R6, PIK3CB, PIK3R4, PIK3R5
